Relations of Homo sapiens NFKBIB in PhosphoSitePlus, through Pathway Commons

NFKBIB has its phosphorylation controlled by CSNK2A1 [PMID 8887627, 9278383, 12732617].